Immediate immune responses of pulmonary resident cells to RSV infection in neonates
Pulmonary Susceptibility of Neonates to Respiratory Syncytial Virus Infection: A Problem of Innate Immunity?. Carole Drajac, et al. J Immunol Res. 2017;2017:8734504. PMC5700507, Figure 2

Immediate immune responses of pulmonary resident cells to RSV infection in neonates. Servier Medical Art has provided images. Neonatal RSV exposure leads to an early IL-33 secretion by respiratory epithelial cells []. IL-33 signals through its receptor ST2 localized at the membrane of ILC2. This alarmin supports the increase in the ILC2 number and IL-13 production in the lungs of RSV-infected neonatal mice []. ILC2 can promote a switch towards a type 2 phenotype for AMs or lung DCs at a steady state or in a house dust mite-induced asthma model [, ]. Concerning the IFN-I pathway, neonatal pDCs display a poor pulmonary mobilization and a weak activation of the IFN-I pathway following RSV infection []. AMs are the main source of IFN-I in RSV-infected adult lungs, but the question remains open during the neonatal period []. Therefore, it is strongly suspected that ILC2 cells are indirectly responsible for the inability of neonatal mice to mount an effective IFN-I response to counteract RSV infection. In addition, IL-10-secreting nBregs may constitute another cellular subset contributing to the type 2 immunity induced by RSV infection in neonates [, ].

Automatic matches of the figure's words to Homo sapiens gene names (unchecked): CXCL1, IL33, TSLP, ST2, CD86, PDC
